Polr3gl (MGI:MGI:1917120)
Organism: Mus musculus
Type: Gene Ontology causal activity model

Annotated activities:
- Polr3gl has chromatin binding; occurs in liver [PMID 24107381]
Other statements:
- Polr3gl (located in nucleus) [PMID 24107381]
- Polr3gl (part of RNA polymerase III complex) [PMID 24107381]